Organism: Homo sapiens

Components:
- CCNL2 (Cyclin-L2, UniProt Q96S94)
- CDK11A (Cyclin-dependent kinase 11A, UniProt Q9UQ88-10)

EC: 2.7.11.22
Evidence: physical interaction evidence used in manual assertion (ECO:0000353); intact:EBI-11580650

Complex: Cyclin L2-CDK11A(p58) complex
Complex Portal accession: CPX-347

Cyclin-dependent protein kinase complex. Appears to be involved in early events in the establishment of the centromere protection machinery and is required for centrosome maturation and centriole duplication, including sister chromatid cohesion. Also plays a role in apoptosis, apparently by phosphorylating and down-regulating members of the BCL-2 family of proteins. The p58 isoform of CDK11A is expressed during G2 and M phases, upon activation of an internal ribosome entry site present in the CDK11 mRNA.

Properties: CDKs have a two-lobed structure. The amino-terminal lobe contains beta-sheets, the carboxy-terminal lobe is rich in alpha-helices, and the active site is sandwiched in-between. In the cyclin-free, monomeric form the CDK catalytic cleft is closed by a region known as the T-loop, preventing enzymatic activity. Cyclin binding leads to a conformational change, enabling activation of catalytic activity.

Gene Ontology: cyclin-dependent protein serine/threonine kinase activity (GO:0004693); regulation of apoptotic process (GO:0042981); cyclin-dependent protein kinase holoenzyme complex (GO:0000307); regulation of centrosome cycle (GO:0046605); regulation of cell cycle (GO:0051726); protein kinase activity (GO:0004672)